Pathway figure: Synthetic Pathway for Compound 9–11
Paper: Synthesis and Antimicrobial Activity of Some New Pyrimidinone and Oxazinone Derivatives Fused with Thiophene Rings Using 2-Chloro-6-ethoxy-4-acetylpyridine as Starting Material. Aisha S. M. Hossan, et al. Molecules. 2012 Nov;17(11):13642-13655. PMC6268936, Scheme 2
